Glutamate/aspartate transport ATP-binding protein gltL (gltL, b0652, UniProt P0AAG3)

Organism: Escherichia coli K-12 MG1655
EC: 7.4.2.1
Location: Cell inner membrane; Peripheral membrane protein (Potential)
General function: Involved in nucleotide binding
Specific function: Part of the binding-protein-dependent transport system for glutamate and aspartate. Probably responsible for energy coupling to the transport system

Reactions
L-Glutamic acid + Adenosine triphosphate + Water + L-Glutamate => Adenosine diphosphate + Phosphate + Hydrogen ion + L-Glutamic acid + ADP
L-Aspartic acid + Adenosine triphosphate + Water => Adenosine diphosphate + Phosphate + Hydrogen ion + L-Aspartic acid + ADP

Metabolites
Adenosine triphosphate; ADP; Hydrogen ion; L-Aspartic acid; L-Glutamate; Phosphate; Water

Gene Ontology
Function: adenyl nucleotide binding; adenyl ribonucleotide binding; ATP binding; ATPase activity; binding; catalytic activity; hydrolase activity; hydrolase activity, acting on acid anhydrides; hydrolase activity, acting on acid anhydrides, in phosphorus-containing anhydrides; nucleoside binding; nucleoside-triphosphatase activity; nucleotide binding; purine nucleoside binding; pyrophosphatase activity

References
PMID 9278503, PMID 16738553, PMID 8905232